Ortholog: mannopine transport system substrate-binding protein
KEGG ortholog K11077
Symbol: attC

[Pathways]
- ABC transporters (map02010)

[Functional classification]
- KEGG Orthology (KO) > Brite Hierarchies > Protein families: signaling and cellular processes > Transporters
- Transporters > ABC transporters, prokaryotic type > Mineral and organic ion transporters > Mannopine transporter

[Cross-references]
- COG: COG0687
- TC: 3.A.1.11.3

[References]
- Hong SB and Farrand SK. Functional role of the Ti plasmid-encoded catabolic mannopine cyclase in mannityl opine catabolism by Agrobacterium spp. J Bacteriol 176:3576-83 (1994) PMID:8206835
- Oger P et al. Octopine-type Ti plasmids code for a mannopine-inducible dominant-negative allele of traR, the quorum-sensing activator that regulates Ti plasmid conjugal transfer. Mol Microbiol 27:277-88 (1998) PMID:9484884
- Kim KS et al. Intracellular accumulation of mannopine, an opine produced by crown gall tumors, transiently inhibits growth of Agrobacterium tumefaciens. Mol Plant Microbe Interact 14:793-803 (2001) doi:10.1094/MPMI.2001.14.6.793
- Matthysse AG et al. attG and attC mutations of Agrobacterium tumefaciens are dominant negative mutations that block attachment and virulence. Can J Microbiol 54:241-7 (2008) doi:10.1139/w08-005
